# 4-Hydroxyisophthalate
KEGG compound C21168
Also called: 4-Hydroxy-1,3-benzenedicarboxylate

Properties
Formula: C8H6O5
Exact mass: 182.0215
Mol weight: 182.13

Reactions
4-Hydroxy-3-methylbenzoate <=> 4-Hydroxyisophthalate (R11196)
4-Hydroxyisophthalate + Oxygen + NADH + H+ <=> 3,4-Dihydroxybenzoate + H2O + NAD+ + CO2 (R11197, EC 1.14.13.-)
4-Hydroxyisophthalate + Oxygen + NADPH + H+ <=> 3,4-Dihydroxybenzoate + H2O + NADP+ + CO2 (R11198, EC 1.14.13.-)

Pathways
Toluene degradation (map00623)
Microbial metabolism in diverse environments (map01120)

Cross-references
CAS: 636-46-4
PubChem: 313369428
ChEBI: 229985
